Caption: Experimental strategies to inhibit Notch receptors.Notes: The most commonly used pan-Notch inhibitors have been γ-secretase inhibitors (GSIs). Most GSIs target the γ-secretase protease component presenilin (1 or 2), which has aspartic-type endopeptidase activity and it is believed to represent the γ-secretase subunit that catalyzes the intramembrane cleavage of integral membrane proteins. Several GSIs have been experimented in Phase I–III clinical trials for Alzheimer’s disease and cancers of different origin. GSIs cannot be considered specific Notch inhibitors, since γ-secretases cleave a large number of cellular proteins. Fully humanized monoclonal antibodies (mAbs) targeting the domain of interaction between NotchEC and Notch™ (mAb anti NRR in the figure) promise a great level of specificity, but they are yet to proceed into clinical trials since their last publication of Notch-specific inhibitory antibodies in 2010. Antibodies blocking the interaction domain of specific Notch receptor isoforms with Notch ligands (mAb A6 targets Notch-1), various forms of Notch soluble ligands or decoy peptides have been used in experimental settings only.Abbreviations: MamL, Mastermind-like; NRR, negative regulatory region.
Paper: Non-small-cell lung carcinoma: role of the Notch signaling pathway. Levi Barse, et al. Lung Cancer (Auckl). 2015;6:43-53. PMC5217522, F3
Pathway figure: Experimental strategies to inhibit Notch receptors.Notes: The most commonly used pan-Notch inhibitors have been Gamma-secretase inhibitors (GSIs)
